MNXR207263: reaction in the MetaNetX namespace

Reaction: hydrogencarbonate [side 1] + leukotriene A4 [side 2] + S-Glutathionyl-Ethacrynic-Acid [side 1] = hydrogencarbonate [side 2] + leukotriene A4 [side 1] + S-Glutathionyl-Ethacrynic-Acid [side 2]
Mass and charge balanced. Transport between compartments.
Compounds:
- hydrogencarbonate (MNXM1094693; chebi:17544), CHO3, charge -1, SMILES [H]OC(=O)[O-]
- leukotriene A4 (MNXM1371766; chebi:57463), C20H29O3, charge -1, SMILES CCCCC/C=C\C/C=C\C=C\C=C\[C@@H]1O[C@H]1CCCC(=O)[O-]
- S-Glutathionyl-Ethacrynic-Acid (MNXM1372797; vmhM:HC02201), C23H25Cl2N3O9S, charge -1, SMILES C=C(CC)C(=O)C1=C(Cl)C(Cl)=C(OCC(=O)SC[C@H](N=C([O-])CCC(N)C([O])=O)C(O)=NCC(=O)O)C=C1

The same reaction in each source database:
- VMH r2244: Bicarbonate [cytosol] + leukotriene A4(1-) [extracellular] + S-Glutathionyl-Ethacrynic-Acid [cytosol] => Bicarbonate [extracellular] + leukotriene A4(1-) [cytosol] + S-Glutathionyl-Ethacrynic-Acid [extracellular]
